# References for The Cell Shape-determining MreBCD (MreBCD) Family (TC 9.B.157)

Kruse, T., J. Bork-Jensen, and K. Gerdes. (2005). The morphogenetic MreBCD proteins of Escherichia coli form an essential membrane-bound complex. Mol. Microbiol. 55: 78-89.
Levin, P.A., P.S. Margolis, P. Setlow, R. Losick, and D. Sun. (1992). Identification of Bacillus subtilis genes for septum placement and shape determination. J. Bacteriol. 174: 6717-6728.
Soufo, H.J. and P.L. Graumann. (2003). Actin-like proteins MreB and Mbl from Bacillus subtilis are required for bipolar positioning of replication origins. Curr. Biol. 13: 1916-1920.